# RABGGTA, Rab geranylgeranyltransferase, alpha subunit (Homo sapiens)

Lipid-related gene in the LIPID MAPS Proteome Database (LMP001485). Gene ID 5875. UniProt Q92696.

Synonyms: PTAR3
Alternate names: geranylgeranyl transferase type-2 subunit alpha; Rab GGTase alpha; Rab GG transferase alpha; rab geranyl-geranyltransferase subunit alpha; geranylgeranyl transferase type II subunit alpha; protein prenyltransferase alpha subunit repeat containing 3
Map Location: 14q11.2
EC Number: 2.5.1.60
Catalytic Activity: Geranylgeranyl diphosphate + protein-cysteine = S-geranylgeranyl-protein + diphosphate.
Enzyme Regulation: The enzymatic reaction requires the aid of a Rab escort protein (also called component A), such as CHM.
Function: Catalyzes the transfer of a geranylgeranyl moiety from geranylgeranyl diphosphate to both cysteines of Rab proteins with the C-terminal sequence -XXCC, -XCXC and -CCXX, such as RAB1A, RAB3A, RAB5A and RAB7A.
Similarity: Belongs to the protein prenyltransferase subunit alpha family.
Similarity: Contains 5 LRR (leucine-rich) repeats.
Similarity: Contains 6 PFTA repeats. {ECO
Subunit: Heterotrimer composed of RABGGTA, RABGGTB and CHM; within this trimer, RABGGTA and RABGGTB form the catalytic component B, while CHM (component A) mediates peptide substrate binding. The Rab GGTase dimer (RGGT) interacts with CHM (component A) prior to Rab protein binding; the association is stabilized by geranylgeranyl pyrophosphate (GGpp). The CHM
GO function: Rab geranylgeranyltransferase activity (ISS); Rab GTPase binding (ISS); zinc ion binding (IEA)
GO process: cellular protein modification process (TAS); protein geranylgeranylation (ISS); visual perception (TAS)
GO component: Rab-protein geranylgeranyltransferase complex (ISS)
Domains: Leucine-rich repeat; Protein prenyltransferase, alpha subunit; Rab geranylgeranyltransferase, alpha subunit, insert-domain